Organism: Homo sapiens
Source: DisGeNet, disease

Members (27):
ATM, BARD1, CDH1, CDKN1B, CHEK2, CTNNA1, EPCAM, EPHX1, EXO1, FAN1, GALNT12, KRAS, MLH1, MLH3, MSH2, MSH3, MSH6, NFKBIZ, PALB2, PIK3CA, PMS1, PMS2, RPS20, SEMA4A, SMARCA4, TGFBR2, XRCC4

Category: Hereditary non-polyposis colorectal cancer syndrome